9 reactions in ModelSEED biochemistry, ordered through shared intermediates.

1. Chondroitin <=> 3 H+ + Dermatan
  Chondroitin-D-glucuronate 5-epimerase, rxn06590; EC 5.1.3.19
2. Chondroitin <=> Dermatan
  Chondroitin-D-glucuronate 5-epimerase, rxn39444
3. UDP-xylose + Protein serine <=> UDP + (Xyl)1(Ser)1
  unnamed reaction, rxn39534
4. UDP-galactose + (Xyl)1(Ser)1 <=> UDP + (Gal)1(Xyl)1(Ser)1
  unnamed reaction, rxn39535
5. UDP-galactose + (Gal)1(Xyl)1(Ser)1 <=> UDP + (Gal)2(Xyl)1(Ser)1
  unnamed reaction, rxn39536
6. UDPglucuronate + (Gal)2(Xyl)1(Ser)1 <=> UDP + (Gal)2(GlcA)1(Xyl)1(Ser)1
  unnamed reaction, rxn39537
7. UDP-N-acetyl-D-galactosamine + (Gal)2(GlcA)1(Xyl)1(Ser)1 <=> UDP + (Gal)2(GalNAc)1(GlcA)1(Xyl)1(Ser)1
  unnamed reaction, rxn39538
8. UDPglucuronate + (Gal)2(GalNAc)1(GlcA)1(Xyl)1(Ser)1 <=> UDP + (Gal)2(GalNAc)1(GlcA)2(Xyl)1(Ser)1
  unnamed reaction, rxn39540
9. UDP-N-acetyl-D-galactosamine + (Gal)2(GalNAc)1(GlcA)2(Xyl)1(Ser)1 <=> UDP + (Gal)2(GalNAc)2(GlcA)2(Xyl)1(Ser)1
  unnamed reaction, rxn39541

The KEGG pathway above is Glycosaminoglycan biosynthesis - chondroitin sulfate / dermatan sulfate.